4 reactions in ModelSEED biochemistry, ordered through shared intermediates.

1. Geranyldiphosphate => PPi + Limonene
  geranyl-diphosphate diphosphate-lyase [cyclizing; (4S)-limonene-forming], rxn01473; EC 4.2.3.16
2. NADPH + O2 + H+ + Limonene => H2O + NADP + Perillyl alcohol
  (-)-Limonene,NADPH:oxygen oxidoreductase (7-hydroxylating), rxn01788; EC 1.14.13.49
3. O2 + Perillyl alcohol + Reduced flavin <=> 2 H2O + H+ + Flavin + (-)-perillyl aldehyde
  unnamed reaction, rxn47521
4. O2 + Limonene + Reduced flavin <=> H2O + H+ + Perillyl alcohol + Flavin
  unnamed reaction, rxn45388; EC 1.14.14.52

Name of this MetaCyc pathway: perillyl aldehyde biosynthesis
Classes: Monoterpenoid Biosynthesis; Terpenoid Biosynthesis; Secondary Metabolite Biosynthesis